Cholesterol biosynthesis
Organism: Pan troglodytes. WikiPathways WP952.
This pathway was inferred from Homo sapiens pathway WP197(r21093)] with a 82% conversion rate.
Classified as: cholesterol biosynthetic pathway

Cholesterol is a waxy steroid metabolite found in the cell membranes and transported in the blood plasma of all animals. It is an essential structural component of mammalian cell membranes, where it is required to establish proper membrane permeability and fluidity. In addition, cholesterol is an important component for the manufacture of bile acids, steroid hormones, and several fat-soluble vitamins. Cholesterol is the principal sterol synthesized by animals, but small quantities are synthesized in other eukaryotes, such as plants and fungi. It is almost completely absent among prokaryotes, which include bacteria.

Source: Wikipedia

How the pathway is wired (the order is not curated; it follows the arrows of the diagram):
1. Fatty Acid Degradation leads to Acetyl-CoA
2. Acetyl-CoA leads to HMG-CoA (stimulated by HMGCS1)
3. HMG-CoA leads to Mevalonic acid (stimulated by HMGCR)
4. Mevalonic acid leads to Mevalonic acid-5P (stimulated by MVK)
5. Mevalonic acid-5P leads to Mevalonic acid 5-pyrophosphate (stimulated by PMVK)
6. Mevalonic acid 5-pyrophosphate leads to isopentenyl pyrophosphate (stimulated by MVD)
7. isopentenyl pyrophosphate leads to farnesyl pyrophosphate (stimulated by FDPS)
8. farnesyl pyrophosphate leads to Squalene (stimulated by FDFT1)
9. Squalene leads to (S)-2,3-Epoxysqualene (stimulated by SQLE)
10. (S)-2,3-Epoxysqualene leads to Lanosterin (stimulated by LSS)
11. Lanosterin leads to Lathosterol (stimulated by (NSDHL, SC4MOL (MSMO1), CYP51A1); dashed line)
12. Lathosterol leads to 7-Dehydrocholesterol (stimulated by SC5DL)
13. 7-Dehydrocholesterol leads to Cholesterol (stimulated by DHCR7)
14. Dimethylallylpyrophosphate <-> isopentenyl pyrophosphate (stimulated by IDI1)
15. Dimethylallylpyrophosphate leads to Geranyl-PP (stimulated by FDPS)
16. Geranyl-PP leads to farnesyl pyrophosphate (stimulated by FDPS)

Members (15): NSDHL, FDPS, HMGCS1, MSMO1, SQLE, IDI1, MVD, CYP51A1, HMGCR, DHCR7, PMVK, SC5D, FDFT1, LSS, MVK

Compounds: (S)-2,3-Epoxysqualene (CHEBI:15441), Mevalonic acid (CAS 150-97-0), farnesyl pyrophosphate (CAS 13058-04-3), Lathosterol (CAS 80-99-9), Lanosterin (CAS 79-63-0), Mevalonic acid 5-pyrophosphate (CAS 1492-08-6), 7-Dehydrocholesterol (CAS 434-16-2), isopentenyl pyrophosphate (CAS 358-71-4), HMG-CoA, Geranyl-PP (CAS 6699-20-3), Cholesterol (CAS 57-88-5), Mevalonic acid-5P (CAS 73566-35-5), Squalene (CAS 111-02-4), Acetyl-CoA, Dimethylallylpyrophosphate (CAS 358-72-5)

Notes on components:
- NSDHL: NAD(P) dependent steroid dehydrogenase-like
References:
- Ohashi M et al. (2003) Localization of mammalian NAD(P)H steroid dehydrogenase-like protein on lipid droplets. J Biol Chem. PMID 12837764
- Noshiro M et al. (1997) Structural and evolutionary studies on sterol 14-demethylase P450 (CYP51), the most conserved P450 monooxygenase: I. Structural analyses of the gene and multiple sizes of mRNA. J Biochem. PMID 9498553
- Bard M et al. (1996) Cloning and characterization of ERG25, the Saccharomyces cerevisiae gene encoding C-4 sterol methyl oxidase. Proc Natl Acad Sci U S A. PMID 8552601
- Li L et al. (1996) Characterization of yeast methyl sterol oxidase (ERG25) and identification of a human homologue. J Biol Chem. PMID 8663358
- Liu XY et al. (1999) The gene mutated in bare patches and striated mice encodes a novel 3beta-hydroxysteroid dehydrogenase. Nat Genet. PMID 10369263
- Sagami H et al. (1993) Geranylgeranyl diphosphate synthase catalyzing the single condensation between isopentenyl diphosphate and farnesyl diphosphate. J Biochem. PMID 8407863
- Gaylor JL (2002) Membrane-bound enzymes of cholesterol synthesis from lanosterol. Biochem Biophys Res Commun. PMID 11969204